MNXR109584: R05436

Reaction: 9H-fluoren-9-one + O2 + 2 NADPH = 3,4-Dihydroxy-3,4-dihydro-9-fluorenone + 2 NADP(+)
Not balanced or not checked.
Compounds:
- 9H-fluoren-9-one (MNXM1717; chebi:17922), C13H8O, charge 0, SMILES O=C1C2=CC=CC=C2C2=C1C=CC=C2
- O2 (MNXM735438; chebi:15379), O2, charge 0, SMILES O=O
- NADPH (MNXM738702; chebi:57783), C21H26N7O17P3, charge -4, SMILES NC(=O)C1=CN([C@@H]2O[C@H](COP(=O)([O-])OP(=O)([O-])OC[C@H]3O[C@@H](N4C=NC5=C4N=CN=C5N)[C@H](OP(=O)([O-])[O-])[C@@H]3O)[C@@H](O)[C@H]2O)C=CC1
- 3,4-Dihydroxy-3,4-dihydro-9-fluorenone (MNXM5496; keggC:C07722), C13H10O3, charge 0, SMILES O=C1C2=CC=CC=C2C2=C1C=CC(O)C2O
- NADP(+) (MNXM5; chebi:58349), C21H25N7O17P3, charge -3, SMILES NC(=O)C1=CC=C[N+]([C@@H]2O[C@H](COP(=O)([O-])OP(=O)([O-])OC[C@H]3O[C@@H](N4C=NC5=C4N=CN=C5N)[C@H](OP(=O)([O-])[O-])[C@@H]3O)[C@@H](O)[C@H]2O)=C1
EC numbers: 1.14.12.-

The same reaction in each source database:
- KEGG R05436: Fluoren-9-one + Oxygen + 2 NADPH <=> 3,4-Dihydroxy-3,4-dihydro-9-fluorenone + 2 NADP+
- ModelSEED rxn03736 (R05436): 2 NADPH + O2 + 9-Fluorenone = 2 NADP + 3,4-Dihydroxy-3,4-dihydro-9-fluorenone
